MNXR174726: monosaccharide-transporting ATPase

Reaction: H(+) [side 1] + ADP [side 1] + levoglucosan [side 1] + phosphate [side 1] = ATP [side 1] + levoglucosan [side 2] + H2O [side 1]
Mass and charge balanced. Transport between compartments.
EC numbers: 3.6.3.17 (Transferred entry: 7.5.2.8)

The same reaction in each source database:
- ModelSEED rxn18404 (monosaccharide-transporting ATPase; 3.6.3.17-RXN.ce.metaexp.CPD-12923_CPD-12923; ATP phosphohydrolase (monosaccharide-importing)): H2O [inside] + ATP [inside] + 1,6-Anhydro-beta-D-glucose [outside] = ADP [inside] + Phosphate [inside] + H+ [inside] + 1,6-Anhydro-beta-D-glucose [inside]
